MNXR159968: Long O-antigen consisting of 25 repeat units group O:45 to lipopolysaccharide ligase

Reaction: Periplasmic lipopolysaccharide group O:45 with a long O antigen polysaccharide + undecaprenyl diphosphate = Periplasmic O antigen group O:45 polysaccharide with a long chain length (25 repeat units) + Core oligosaccharide lipid A
Not balanced or not checked.

The same reaction in each source database:
- BiGG OA45LL (Long O-antigen consisting of 25 repeat units group O:45 to lipopolysaccharide ligase): H+ + Undecaprenyl diphosphate + Periplasmic lipopolysaccharide group O:45 with a long O antigen polysaccharide = Core oligosaccharide lipid A + Periplasmic O antigen group O:45 polysaccharide with a long chain length (25 repeat units)
